Curated chemical-gene interactions, Comparative Toxicogenomics Database
Organism: Rattus norvegicus

The compound results in decreased expression of protein:
- Ak1, Atp5pd, Coro1a, Cox5a, Cox5b, Cplx2, Dld, Dlst, Eno1, Eno2, Fabp5, Glul, HBA1, Hint1, Hnrnph1, Hspa8, Ina, Lasp1, Napg, Nme1, Park7, Pdhb, Pfn2, Prdx6, Sh3gl1, Snca, Sod1, Stmn1, TUBB2, Tubb2b, Tubb3 (PMID 28973502)
- Apoa1, Hp, Hpx (PMID 26778279)
- Bcl2, Map2 (PMID 27639427)
- Chat, Slc18a3 (PMID 22640809)
- Chrm2 (PMID 29128314)
- Pomc (PMID 17301067)

The compound results in increased expression of mRNA:
- Apoe, Arrb1, Asic1, Atp1b2, Bcl2l1, Bcl2l11, Calcr, CALM, Camk2d, Casp6, Ccl2, Cd40lg, Clcn5, Clcnkb, Cnga1, Gabrr2, Gfap, Hsd17b1, Il10, Kcnh2, Kcnj1, Mapk14, Mbp, Or10al6, Plp1, S100b, Scn2b, Socs3, Tgfa (PMID 16733813)
- Il1b, Il6, Tnf (PMID 17301067)
- Bcl2, Tspo (PMID 27639427)

The compound results in increased expression of protein:
- Alb, Arpc5l, Cox6a1, Dctn2, Glo1, Mif, Psma1, Septin5, Tagln3 (PMID 28973502)
- Gc, Pzp2 (PMID 26778279)
- Gfap, Tspo (PMID 27639427)
- Il1b, Il6 (PMID 32209366)
- Capn1 (PMID 21439362)

The compound results in decreased expression of mRNA:
- Atp1a1, Cacna1a, Camk2a, Gria2, Hspb1, Kcnd3, Kras, Nefh, Nfyc, Ptger3, Stx6, Svop, Synj1, Thra (PMID 16733813)

The compound affects the expression of protein:
- Aldoc, Ddah1, Hspa9, Hspd1, Nme2, Pdia3, Pura, Stip1, Tpi1, Uchl1 (PMID 28973502)
- Bax (PMID 27639427)

The compound affects the expression of mRNA:
- Ache (PMID 19283689)
- Bax (PMID 27639427)

The compound results in decreased activity of protein:
- Ache (PMID 12415428)
- Bche (PMID 19283689)

The compound results in increased phosphorylation of protein:
- Ache (PMID 22247004)
- Nefh (PMID 21439362)

The compound analog results in decreased activity of protein:
- Ache (PMID 22247004)

The compound affects the activity of protein:
- Chrm2 (PMID 21419149)

The compound affects the localization of protein:
- Nfkb1 (PMID 17301067)

Interactions in context:
- 4-(ethylcarboxyl)-2'-(hydroxyiminomethyl)-1,1'-(phenylene-1,3-diyl)-bispyridinium inhibits the reaction [the compound results in decreased activity of ACHE protein] (PMID 25894563)
- asoxime chloride inhibits the reaction [the compound results in decreased activity of ACHE protein] (PMID 16025528, 25894563)
- BI 6 inhibits the reaction [the compound results in decreased activity of ACHE protein] (PMID 16025528)
- Cholinesterase Reactivators inhibits the reaction [the compound analog results in decreased activity of ACHE protein] (PMID 23123249)
- HLo 7 inhibits the reaction [the compound results in decreased activity of ACHE protein] (PMID 16025528)
- N(6)-cyclopentyladenosine inhibits the reaction [the compound results in decreased activity of ACHE protein] (PMID 12415428)
- naphthylene-2,7-diyl-bis(2-hydroxyiminomethylpyridinium) inhibits the reaction [the compound results in decreased activity of ACHE protein] (PMID 25894563)
- Obidoxime Chloride inhibits the reaction [the compound results in decreased activity of ACHE protein] (PMID 16025528, 25894563)
- Physostigmine affects the reaction [the compound affects the expression of ACHE mRNA] (PMID 19283689)
- Physostigmine affects the reaction [the compound affects the expression of and affects the activity of ACHE protein] (PMID 19283689)
- pralidoxime inhibits the reaction [the compound analog results in decreased activity of ACHE protein] (PMID 23123249)
- pralidoxime inhibits the reaction [the compound results in decreased activity of ACHE protein] (PMID 16025528)
- Pyridinium Compounds inhibits the reaction [the compound analog results in decreased activity of ACHE protein] (PMID 23123249)
- the compound affects the expression of and affects the activity of ACHE protein (PMID 19283689)
- Trimedoxime inhibits the reaction [the compound analog results in decreased activity of ACHE protein] (PMID 23123249)
- Trimedoxime inhibits the reaction [the compound results in decreased activity of ACHE protein] (PMID 16025528)
- Physostigmine inhibits the reaction [the compound results in decreased activity of BCHE protein] (PMID 19283689)
- the compound inhibits the reaction [AFDX 384 binds to CHRM2 protein] (PMID 29128314)
- ezogabine inhibits the reaction [the compound results in increased expression of IL1B protein] (PMID 32209366)
- ezogabine inhibits the reaction [the compound results in increased expression of IL6 protein] (PMID 32209366)
- ezogabine inhibits the reaction [the compound results in increased expression of TSPO protein] (PMID 32209366)
- [Ketamine co-treated with Midazolam co-treated with Valproic Acid] inhibits the reaction [[the compound co-treated with [Atropine co-treated with trimethylene-bis(4-hydroxyiminomethylpyridinium)]] results in increased expression of TSPO protein] (PMID 33823148)
- [the compound co-treated with [Atropine co-treated with trimethylene-bis(4-hydroxyiminomethylpyridinium)]] results in increased expression of TSPO protein (PMID 33823148)

Effects on cell and tissue processes:
- 4-(ethylcarboxyl)-2'-(hydroxyiminomethyl)-1,1'-(phenylene-1,3-diyl)-bispyridinium inhibits the reaction [the compound results in decreased acetylcholinesterase activity], in Blood, Diaphragm, Brain (PMID 25894563)
- asoxime chloride inhibits the reaction [the compound results in decreased acetylcholinesterase activity], in Blood, Diaphragm, Brain (PMID 25894563)
- naphthylene-2,7-diyl-bis(2-hydroxyiminomethylpyridinium) inhibits the reaction [the compound results in decreased acetylcholinesterase activity], in Blood, Diaphragm, Brain (PMID 25894563)
- Obidoxime Chloride inhibits the reaction [the compound results in decreased acetylcholinesterase activity], in Blood, Diaphragm, Brain (PMID 25894563)
- the compound results in decreased acetylcholinesterase activity, in Blood, Diaphragm, Brain (PMID 25894563)
- [ezogabine co-treated with Trimedoxime] inhibits the reaction [the compound results in increased aggressive behavior] (PMID 32209366)
- the compound results in increased aggressive behavior (PMID 32209366)
- the compound results in increased astrocyte activation, in CA1 Region, Hippocampal (PMID 27639427)
- the compound results in increased astrocyte activation, in CA3 Region, Hippocampal (PMID 27639427)
- the compound results in increased astrocyte activation, in Piriform Cortex (PMID 27639427)
- Pralidoxime Compounds inhibits the reaction [the compound results in decreased cholinesterase activity], in Blood (PMID 27129421)
- the compound results in decreased cholinesterase activity, in Blood (PMID 27129421, 31408696)
- the compound results in decreased helper T cell enhancement of B cell mediated immune response, in Spleen, Lymphocytes (PMID 14631503)
- the compound results in increased inflammatory response, in Conjunctiva (PMID 31408696)
- the compound results in increased inflammatory response, in Cornea (PMID 31408696)
- ezogabine inhibits the reaction [the compound results in increased microglial cell proliferation], in Brain, Microglia (PMID 32209366)
- [Ketamine co-treated with Midazolam co-treated with Valproic Acid] inhibits the reaction [[the compound co-treated with [Atropine co-treated with trimethylene-bis(4-hydroxyiminomethylpyridinium)]] results in increased microglial cell proliferation], in Piriform Cortex (PMID 33823148)
- [Ketamine co-treated with Midazolam co-treated with Valproic Acid] inhibits the reaction [[the compound co-treated with [Atropine co-treated with trimethylene-bis(4-hydroxyiminomethylpyridinium)]] results in increased microglial cell proliferation], in Frontal Lobe (PMID 33823148)
- [Ketamine co-treated with Midazolam co-treated with Valproic Acid] inhibits the reaction [[the compound co-treated with [Atropine co-treated with trimethylene-bis(4-hydroxyiminomethylpyridinium)]] results in increased microglial cell proliferation], in Thalamus (PMID 33823148)
- [Ketamine co-treated with Midazolam co-treated with Valproic Acid] inhibits the reaction [[the compound co-treated with [Atropine co-treated with trimethylene-bis(4-hydroxyiminomethylpyridinium)]] results in increased microglial cell proliferation], in CA1 Region, Hippocampal (PMID 33823148)
- [Ketamine co-treated with Midazolam co-treated with Valproic Acid] inhibits the reaction [[the compound co-treated with [Atropine co-treated with trimethylene-bis(4-hydroxyiminomethylpyridinium)]] results in increased microglial cell proliferation], in CA3 Region, Hippocampal (PMID 33823148)
- [the compound co-treated with [Atropine co-treated with trimethylene-bis(4-hydroxyiminomethylpyridinium)]] results in increased microglial cell proliferation, in Frontal Lobe (PMID 33823148)
- [the compound co-treated with [Atropine co-treated with trimethylene-bis(4-hydroxyiminomethylpyridinium)]] results in increased microglial cell proliferation, in Piriform Cortex (PMID 33823148)
- [the compound co-treated with [Atropine co-treated with trimethylene-bis(4-hydroxyiminomethylpyridinium)]] results in increased microglial cell proliferation, in Thalamus (PMID 33823148)
- [the compound co-treated with [Atropine co-treated with trimethylene-bis(4-hydroxyiminomethylpyridinium)]] results in increased microglial cell proliferation, in CA1 Region, Hippocampal (PMID 33823148)
- [the compound co-treated with [Atropine co-treated with trimethylene-bis(4-hydroxyiminomethylpyridinium)]] results in increased microglial cell proliferation, in CA3 Region, Hippocampal (PMID 33823148)
- the compound results in increased microglial cell proliferation, in Brain, Microglia (PMID 32209366)
- [Ketamine co-treated with Midazolam co-treated with Valproic Acid] inhibits the reaction [[the compound co-treated with [Atropine co-treated with trimethylene-bis(4-hydroxyiminomethylpyridinium)]] results in decreased microtubule cytoskeleton organization], in Frontal Lobe (PMID 33823148)
- [Ketamine co-treated with Midazolam co-treated with Valproic Acid] inhibits the reaction [[the compound co-treated with [Atropine co-treated with trimethylene-bis(4-hydroxyiminomethylpyridinium)]] results in decreased microtubule cytoskeleton organization], in Piriform Cortex (PMID 33823148)
- [Ketamine co-treated with Midazolam co-treated with Valproic Acid] inhibits the reaction [[the compound co-treated with [Atropine co-treated with trimethylene-bis(4-hydroxyiminomethylpyridinium)]] results in decreased microtubule cytoskeleton organization], in Thalamus (PMID 33823148)
- [Ketamine co-treated with Midazolam co-treated with Valproic Acid] inhibits the reaction [[the compound co-treated with [Atropine co-treated with trimethylene-bis(4-hydroxyiminomethylpyridinium)]] results in decreased microtubule cytoskeleton organization], in CA1 Region, Hippocampal (PMID 33823148)
- [Ketamine co-treated with Midazolam co-treated with Valproic Acid] inhibits the reaction [[the compound co-treated with [Atropine co-treated with trimethylene-bis(4-hydroxyiminomethylpyridinium)]] results in decreased microtubule cytoskeleton organization], in CA3 Region, Hippocampal (PMID 33823148)
- Midazolam inhibits the reaction [[the compound co-treated with [Atropine co-treated with trimethylene-bis(4-hydroxyiminomethylpyridinium)]] results in decreased microtubule cytoskeleton organization], in Frontal Lobe (PMID 33823148)
- Midazolam inhibits the reaction [[the compound co-treated with [Atropine co-treated with trimethylene-bis(4-hydroxyiminomethylpyridinium)]] results in decreased microtubule cytoskeleton organization], in Piriform Cortex (PMID 33823148)
- Midazolam inhibits the reaction [[the compound co-treated with [Atropine co-treated with trimethylene-bis(4-hydroxyiminomethylpyridinium)]] results in decreased microtubule cytoskeleton organization], in Thalamus (PMID 33823148)
- Midazolam inhibits the reaction [[the compound co-treated with [Atropine co-treated with trimethylene-bis(4-hydroxyiminomethylpyridinium)]] results in decreased microtubule cytoskeleton organization], in CA1 Region, Hippocampal (PMID 33823148)
- Midazolam inhibits the reaction [[the compound co-treated with [Atropine co-treated with trimethylene-bis(4-hydroxyiminomethylpyridinium)]] results in decreased microtubule cytoskeleton organization], in CA3 Region, Hippocampal (PMID 33823148)
- [the compound co-treated with [Atropine co-treated with trimethylene-bis(4-hydroxyiminomethylpyridinium)]] results in decreased microtubule cytoskeleton organization, in Frontal Lobe (PMID 33823148)
- [the compound co-treated with [Atropine co-treated with trimethylene-bis(4-hydroxyiminomethylpyridinium)]] results in decreased microtubule cytoskeleton organization, in Piriform Cortex (PMID 33823148)
- [the compound co-treated with [Atropine co-treated with trimethylene-bis(4-hydroxyiminomethylpyridinium)]] results in decreased microtubule cytoskeleton organization, in Thalamus (PMID 33823148)
- [the compound co-treated with [Atropine co-treated with trimethylene-bis(4-hydroxyiminomethylpyridinium)]] results in decreased microtubule cytoskeleton organization, in CA1 Region, Hippocampal (PMID 33823148)
- [the compound co-treated with [Atropine co-treated with trimethylene-bis(4-hydroxyiminomethylpyridinium)]] results in decreased microtubule cytoskeleton organization, in CA3 Region, Hippocampal (PMID 33823148)
- [Ketamine co-treated with Midazolam co-treated with Valproic Acid] inhibits the reaction [[the compound co-treated with [Atropine co-treated with trimethylene-bis(4-hydroxyiminomethylpyridinium)]] results in increased positive regulation of astrocyte activation], in Frontal Lobe (PMID 33823148)
- [Ketamine co-treated with Midazolam co-treated with Valproic Acid] inhibits the reaction [[the compound co-treated with [Atropine co-treated with trimethylene-bis(4-hydroxyiminomethylpyridinium)]] results in increased positive regulation of astrocyte activation], in Piriform Cortex (PMID 33823148)
- [Ketamine co-treated with Midazolam co-treated with Valproic Acid] inhibits the reaction [[the compound co-treated with [Atropine co-treated with trimethylene-bis(4-hydroxyiminomethylpyridinium)]] results in increased positive regulation of astrocyte activation], in Thalamus (PMID 33823148)
- [Ketamine co-treated with Midazolam co-treated with Valproic Acid] inhibits the reaction [[the compound co-treated with [Atropine co-treated with trimethylene-bis(4-hydroxyiminomethylpyridinium)]] results in increased positive regulation of astrocyte activation], in CA1 Region, Hippocampal (PMID 33823148)
- [Ketamine co-treated with Midazolam co-treated with Valproic Acid] inhibits the reaction [[the compound co-treated with [Atropine co-treated with trimethylene-bis(4-hydroxyiminomethylpyridinium)]] results in increased positive regulation of astrocyte activation], in CA3 Region, Hippocampal (PMID 33823148)
- [the compound co-treated with [Atropine co-treated with trimethylene-bis(4-hydroxyiminomethylpyridinium)]] results in increased positive regulation of astrocyte activation, in Frontal Lobe (PMID 33823148)
- [the compound co-treated with [Atropine co-treated with trimethylene-bis(4-hydroxyiminomethylpyridinium)]] results in increased positive regulation of astrocyte activation, in Piriform Cortex (PMID 33823148)
- [the compound co-treated with [Atropine co-treated with trimethylene-bis(4-hydroxyiminomethylpyridinium)]] results in increased positive regulation of astrocyte activation, in Thalamus (PMID 33823148)
- [the compound co-treated with [Atropine co-treated with trimethylene-bis(4-hydroxyiminomethylpyridinium)]] results in increased positive regulation of astrocyte activation, in CA1 Region, Hippocampal (PMID 33823148)
- [the compound co-treated with [Atropine co-treated with trimethylene-bis(4-hydroxyiminomethylpyridinium)]] results in increased positive regulation of astrocyte activation, in CA3 Region, Hippocampal (PMID 33823148)
- the compound results in increased positive regulation of ERK1 and ERK2 cascade, in Frontal Lobe (PMID 27639427)
- the compound results in increased positive regulation of ERK1 and ERK2 cascade, in Hippocampus (PMID 27639427)
- the compound results in increased positive regulation of ERK1 and ERK2 cascade, in Piriform Cortex (PMID 27639427)
- the compound results in increased positive regulation of ERK1 and ERK2 cascade, in Parietal Lobe (PMID 27639427)
- ezogabine inhibits the reaction [the compound results in increased positive regulation of glial cell proliferation], in Brain, Astrocytes (PMID 32209366)
- the compound results in increased positive regulation of glial cell proliferation, in Brain, Astrocytes (PMID 32209366)
- the compound results in increased positive regulation of JNK cascade, in Frontal Lobe (PMID 27639427)
- the compound results in increased positive regulation of JNK cascade, in Parietal Lobe (PMID 27639427)
- [ezogabine co-treated with Trimedoxime] inhibits the reaction [the compound results in increased positive regulation of locomotion involved in locomotory behavior] (PMID 32209366)
- the compound results in increased positive regulation of locomotion involved in locomotory behavior (PMID 32209366)
- [Midazolam co-treated with Ketamine] inhibits the reaction [the compound results in increased positive regulation of necrotic cell death], in Hippocampus, Neurons (PMID 30172622)
- the compound results in increased positive regulation of necrotic cell death, in CA1 Region, Hippocampal, Neurons (PMID 27639427)
- the compound results in increased positive regulation of necrotic cell death, in CA3 Region, Hippocampal, Neurons (PMID 27639427)
- the compound results in increased positive regulation of necrotic cell death, in Piriform Cortex, Neurons (PMID 27639427)
- the compound results in increased positive regulation of necrotic cell death, in Hippocampus, Neurons (PMID 30172622)
- the compound results in increased positive regulation of neuron apoptotic process, in Frontal Lobe (PMID 27639427)
- the compound results in increased positive regulation of neuron apoptotic process, in Hippocampus (PMID 27639427)
- the compound results in increased positive regulation of neuron apoptotic process, in Parietal Lobe (PMID 27639427)
- the compound results in increased positive regulation of neuron apoptotic process, in Piriform Cortex (PMID 27639427)
- ezogabine inhibits the reaction [the compound results in increased positive regulation of neuron death], in Brain, Neurons (PMID 32209366)
- [Ketamine co-treated with Midazolam co-treated with Valproic Acid] inhibits the reaction [[the compound co-treated with [Atropine co-treated with trimethylene-bis(4-hydroxyiminomethylpyridinium)]] results in increased positive regulation of neuron death], in Frontal Lobe (PMID 33823148)
- [Ketamine co-treated with Midazolam co-treated with Valproic Acid] inhibits the reaction [[the compound co-treated with [Atropine co-treated with trimethylene-bis(4-hydroxyiminomethylpyridinium)]] results in increased positive regulation of neuron death], in Piriform Cortex (PMID 33823148)
- [Ketamine co-treated with Midazolam co-treated with Valproic Acid] inhibits the reaction [[the compound co-treated with [Atropine co-treated with trimethylene-bis(4-hydroxyiminomethylpyridinium)]] results in increased positive regulation of neuron death], in Thalamus (PMID 33823148)
- [Ketamine co-treated with Midazolam co-treated with Valproic Acid] inhibits the reaction [[the compound co-treated with [Atropine co-treated with trimethylene-bis(4-hydroxyiminomethylpyridinium)]] results in increased positive regulation of neuron death], in CA1 Region, Hippocampal (PMID 33823148)
- [Ketamine co-treated with Midazolam co-treated with Valproic Acid] inhibits the reaction [[the compound co-treated with [Atropine co-treated with trimethylene-bis(4-hydroxyiminomethylpyridinium)]] results in increased positive regulation of neuron death], in CA3 Region, Hippocampal (PMID 33823148)
- Midazolam inhibits the reaction [[the compound co-treated with [Atropine co-treated with trimethylene-bis(4-hydroxyiminomethylpyridinium)]] results in increased positive regulation of neuron death], in Frontal Lobe (PMID 33823148)
- Midazolam inhibits the reaction [[the compound co-treated with [Atropine co-treated with trimethylene-bis(4-hydroxyiminomethylpyridinium)]] results in increased positive regulation of neuron death], in Piriform Cortex (PMID 33823148)
- Midazolam inhibits the reaction [[the compound co-treated with [Atropine co-treated with trimethylene-bis(4-hydroxyiminomethylpyridinium)]] results in increased positive regulation of neuron death], in Thalamus (PMID 33823148)
- Midazolam inhibits the reaction [[the compound co-treated with [Atropine co-treated with trimethylene-bis(4-hydroxyiminomethylpyridinium)]] results in increased positive regulation of neuron death], in CA1 Region, Hippocampal (PMID 33823148)
- Midazolam inhibits the reaction [[the compound co-treated with [Atropine co-treated with trimethylene-bis(4-hydroxyiminomethylpyridinium)]] results in increased positive regulation of neuron death], in CA3 Region, Hippocampal (PMID 33823148)
- [the compound co-treated with [Atropine co-treated with trimethylene-bis(4-hydroxyiminomethylpyridinium)]] results in increased positive regulation of neuron death, in Frontal Lobe (PMID 33823148)
- [the compound co-treated with [Atropine co-treated with trimethylene-bis(4-hydroxyiminomethylpyridinium)]] results in increased positive regulation of neuron death, in Piriform Cortex (PMID 33823148)
- [the compound co-treated with [Atropine co-treated with trimethylene-bis(4-hydroxyiminomethylpyridinium)]] results in increased positive regulation of neuron death, in Thalamus (PMID 33823148)
- [the compound co-treated with [Atropine co-treated with trimethylene-bis(4-hydroxyiminomethylpyridinium)]] results in increased positive regulation of neuron death, in CA1 Region, Hippocampal (PMID 33823148)
- [the compound co-treated with [Atropine co-treated with trimethylene-bis(4-hydroxyiminomethylpyridinium)]] results in increased positive regulation of neuron death, in CA3 Region, Hippocampal (PMID 33823148)
- the compound results in increased positive regulation of neuron death, in Brain, Neurons (PMID 32209366)
- ezogabine inhibits the reaction [the compound results in increased positive regulation of prostaglandin biosynthetic process], in Brain (PMID 32209366)
- ezogabine inhibits the reaction [[the compound results in increased positive regulation of prostaglandin biosynthetic process] which results in increased abundance of Dinoprostone], in Brain (PMID 32209366)
- the compound results in increased positive regulation of prostaglandin biosynthetic process, in Brain (PMID 32209366)
- [the compound results in increased positive regulation of prostaglandin biosynthetic process] which results in increased abundance of Dinoprostone, in Brain (PMID 32209366)
- the compound results in decreased positive regulation of type IV hypersensitivity, in Foot (PMID 14631503)
- [Ketamine co-treated with Midazolam co-treated with Valproic Acid] inhibits the reaction [[the compound co-treated with [Atropine co-treated with trimethylene-bis(4-hydroxyiminomethylpyridinium)]] results in increased prostaglandin production involved in inflammatory response], in Brain (PMID 33823148)
- [Ketamine co-treated with Midazolam co-treated with Valproic Acid] inhibits the reaction [[[the compound co-treated with [Atropine co-treated with trimethylene-bis(4-hydroxyiminomethylpyridinium)]] results in increased prostaglandin production involved in inflammatory response] which results in increased abundance of Dinoprostone], in Brain (PMID 33823148)
- Midazolam inhibits the reaction [[the compound co-treated with [Atropine co-treated with trimethylene-bis(4-hydroxyiminomethylpyridinium)]] results in increased prostaglandin production involved in inflammatory response], in Brain (PMID 33823148)
- Midazolam inhibits the reaction [[[the compound co-treated with [Atropine co-treated with trimethylene-bis(4-hydroxyiminomethylpyridinium)]] results in increased prostaglandin production involved in inflammatory response] which results in increased abundance of Dinoprostone], in Brain (PMID 33823148)
- [the compound co-treated with [Atropine co-treated with trimethylene-bis(4-hydroxyiminomethylpyridinium)]] results in increased prostaglandin production involved in inflammatory response, in Brain (PMID 33823148)
- [[the compound co-treated with [Atropine co-treated with trimethylene-bis(4-hydroxyiminomethylpyridinium)]] results in increased prostaglandin production involved in inflammatory response] which results in increased abundance of Dinoprostone, in Brain (PMID 33823148)
- the compound affects reflex, in Eye, Iris (PMID 31408696)
- [Ketamine co-treated with Midazolam co-treated with Valproic Acid] inhibits the reaction [[the compound co-treated with [Atropine co-treated with trimethylene-bis(4-hydroxyiminomethylpyridinium)]] results in decreased response to psychosocial stress] (PMID 33823148)
- Midazolam inhibits the reaction [[the compound co-treated with [Atropine co-treated with trimethylene-bis(4-hydroxyiminomethylpyridinium)]] results in decreased response to psychosocial stress] (PMID 33823148)
- [the compound co-treated with [Atropine co-treated with trimethylene-bis(4-hydroxyiminomethylpyridinium)]] results in decreased response to psychosocial stress (PMID 33823148)
- [[Atropine co-treated with trimethylene-bis(4-hydroxyiminomethylpyridinium)] results in decreased response to toxic substance] which results in decreased susceptibility to the compound, in Tissues (PMID 33823148)
- Atropine inhibits the reaction [the compound results in decreased visual perception], in Pupil (PMID 28903494)
- homatropine inhibits the reaction [the compound results in decreased visual perception], in Pupil (PMID 28903494)
- the compound results in decreased visual perception, in Pupil (PMID 28903494)
- [Trimedoxime co-treated with Atropine] inhibits the reaction [the compound results in decreased visual perception], in Pupil (PMID 28903494)

Compound: Sarin (MeSH D012524)
